1-deoxy-D-xylulose 5-phosphate biosynthesis in Mycobacterium ulcerans (strain Agy99)

Class: Metabolic intermediate biosynthesis

Sub-pathway: 1-deoxy-D-xylulose 5-phosphate from D-glyceraldehyde 3-phosphate and pyruvate
Step 1 of 1: 1-deoxy-D-xylulose-5-phosphate synthase, gene dxs (MUL_3319), UniProt A0PT40, EC 2.2.1.7
  D-glyceraldehyde 3-phosphate + pyruvate + H(+) = 1-deoxy-D-xylulose 5-phosphate + CO2 [RHEA:12605]
  Cofactors: Mg(2+), thiamine diphosphate
  Function: Catalyzes the acyloin condensation reaction between C atoms 2 and 3 of pyruvate and glyceraldehyde 3-phosphate to yield 1-deoxy-D-xylulose-5-phosphate (DXP).
  Evidence for the pathway: by sequence model
